Organism: Homo sapiens
Type: enzyme
EC: 2.7.10.2
General function: Involved in protein kinase activity
Specific function: May be involved in proliferation or differentiation of keratinocytes in the skin
Domains: SH2 (PF00017), Pkinase_Tyr (PF07714)

Associated metabolites
Adenosine triphosphate; ADP

Gene Ontology
Function: catalytic activity; protein tyrosine kinase activity; protein kinase activity; purine nucleoside binding; binding; adenyl nucleotide binding; nucleoside binding; protein binding; atp binding; adenyl ribonucleotide binding; transferase activity; transferase activity, transferring phosphorus-containing groups; kinase activity
Process: metabolic process; protein amino acid phosphorylation; phosphorus metabolic process; phosphorylation; cellular metabolic process; phosphate metabolic process

References
PMID 11780052, PMID 17344846

Protein: Tyrosine-protein kinase Srms (gene SRMS, UniProt Q9H3Y6, HMDBP01510)